AMP biosynthesis via de novo pathway in Dechloromonas aromatica (strain RCB)

Class: Purine metabolism

Sub-pathway: AMP from IMP
Step 1 of 2: Adenylosuccinate synthetase, gene purA (Daro_2974), UniProt Q47BS7, EC 6.3.4.4
  IMP + L-aspartate + GTP = N(6)-(1,2-dicarboxyethyl)-AMP + GDP + phosphate + 2 H(+) [RHEA:15753]
  Cofactors: Mg(2+)
  Location: Cytoplasm
  Evidence for the pathway: by sequence model
